# CceR (GapR) regulon

Organism: Sulfitobacter sp. EE-36
Source: RegPrecise 3
Regulator type: Transcription factor
Size: 11 genes in 8 operons
Method: comparative genomics reconstruction; positions are relative to the first gene's start codon

Regulated operons:
Operon edd-eda
  Site: ATAAGTTAGCGCTAACATAC at -74 (score 5.6)
  edd (EE36_09240): Phosphogluconate dehydratase (EC 4.2.1.12)
  eda (EE36_09245): 2-dehydro-3-deoxyphosphogluconate aldolase (EC 4.1.2.14)
Operon zwf-pgl-pgi
  Site: GTATGTTTGCGCTAACATCA at -66 (score 5.6)
  zwf (EE36_15792): Glucose-6-phosphate 1-dehydrogenase (EC 1.1.1.49)
  pgl (EE36_15787): 6-phosphogluconolactonase (EC 3.1.1.31), eukaryotic type
  pgi (EE36_15782): Glucose-6-phosphate isomerase (EC 5.3.1.9)
Operon gapA
  Sites: GAGGGTTATCGCTAACACGA at -129 (score 4.6); AATATTTATCGCTAACATAC at -110 (score 4.5)
  gapA (EE36_13588): Gllyceraldehyde-3-phosphate dehydrogenase (EC 1.2.1.13)
Operon pckA
  Sites: GACAGTTTCCGCAAACAGTT at -158 (score 4.8); ACATGGTGGCGCTAACTGCG at -138 (score 4.8)
  pckA (EE36_04888): Phosphoenolpyruvate carboxykinase (EC 4.1.1.49)
Operon pykA
  Sites: AAGTGTTAACGCTAACACAT at -128 (score 5); ACATGTTAACGCTAACTTAT at -112 (score 5)
  pykA (EE36_08598): Pyruvate kinase (EC 2.7.1.40)
Operon eno
  Site: CTATGTTGGCGCAACCATCA at -148 (score 4.7)
  eno (EE36_15917): Enolase (EC 4.2.1.11)
Operon yedI
  Sites: GTATGTTAGCGATAAATATT at -102 (score 4.5); TCGTGTTAGCGATAACCCTC at -83 (score 4.6)
  yedI (EE36_13593): conserved inner membrane protein
Operon gapB
  Site: CGATGTTAGCGCTATCAAAT at -35 (score 5.3)
  gapB (EE36_13578): Glyceraldehyde-3-phosphate dehydrogenase (EC 1.2.1.13)

Biological process: Central carbohydrate metabolism
Effector: 6-phosphogluconate
Regulator family: LacI
Regulator locus tag: EE36_07953
Regulog: CceR (GapR) - Rhodobacterales
